Operon: ygaC
Organism: Escherichia coli K-12 MG1655
Source: RegulonDB 14.5
Location: 2799650-2799994, reverse strand
Promoter sequences: the transcription start is the capital letter

Genes in order:
1. ygaC (b2671): DUF2002 domain-containing protein YgaC

Transcription units:
- ygaC, from promoter ygaCp, start -596 from ygaC, sequence gatactagatgtagttgaaaaaagattcaaccacacaatatatagcaaatagtggtcgaaAttaccctggatatgagcgtg; repressed by [2Fe-2S] cluster. Unrated evidence.
